Reaction: beta-D-glucose [side 1] + H(+) [side 1] + ADP [side 1] + phosphate [side 1] = beta-D-glucose [side 2] + ATP [side 1] + H2O [side 1]
Mass and charge balanced. Transport between compartments.
Compounds:
- beta-D-glucose (MNXM1364060; chebi:15903), C6H12O6, charge 0, SMILES OC[C@H]1O[C@@H](O)[C@H](O)[C@@H](O)[C@@H]1O
- H(+) (MNXM1; mnx:PROTON), H, charge 1, SMILES [H+]
- ADP (MNXM40333; chebi:456216), C10H12N5O10P2, charge -3, SMILES NC1=NC=NC2=C1N=CN2[C@@H]1O[C@H](COP(=O)([O-])OP(=O)([O-])[O-])[C@@H](O)[C@H]1O
- phosphate (MNXM9; chebi:43474), HO4P, charge -2, SMILES [H]OP(=O)([O-])[O-]
- ATP (MNXM3; chebi:30616), C10H12N5O13P3, charge -4, SMILES NC1=NC=NC2=C1N=CN2[C@@H]1O[C@H](COP(=O)([O-])OP(=O)([O-])OP(=O)([O-])[O-])[C@@H](O)[C@H]1O
- H2O (WATER; mnx:WATER), H2O, charge 0, SMILES [H]O[H]

The same reaction in each source database:
- ModelSEED: H2O [inside] + ATP [inside] + beta-D-Glucose [outside] = ADP [inside] + Phosphate [inside] + H+ [inside] + beta-D-Glucose [inside]

Names: monosaccharide-transporting ATPase; 3.6.3.17-RXN.ce.metaexp.GLC_GLC; ATP phosphohydrolase (monosaccharide-importing)
EC numbers: 3.6.3.17 (Transferred entry: 7.5.2.8)
Source identifiers: ModelSEED rxn18457
MetaNetX MNXR174777
